INHBA: innate immunity interactions
Curated in InnateDB. Organism: Homo sapiens.

NME2 physically associates with INHBA promoter (physical association; INHBA DNA). chromatin immunoprecipitation assay, epithelial cell of lung, lung adenocarcinoma cell line, PMID 25249619